Galactose metabolism in Streptococcus pneumoniae serotype 4 (strain ATCC BAA-334 / TIGR4)

Class: Carbohydrate metabolism

Member: Galactokinase, gene galK (SP_1853), UniProt Q97NZ6, EC 2.7.1.6
  alpha-D-galactose + ATP = alpha-D-galactose 1-phosphate + ADP + H(+) [RHEA:13553]
  Location: Cytoplasm
  Evidence for the pathway: by sequence model
Member: Galactose-1-phosphate uridylyltransferase 1, gene galT1 (SP_1829), UniProt Q97P15, EC 2.7.7.12
  alpha-D-galactose 1-phosphate + UDP-alpha-D-glucose = alpha-D-glucose 1-phosphate + UDP-alpha-D-galactose [RHEA:13989]
  Location: Cytoplasm
Member: Galactose-1-phosphate uridylyltransferase 2, gene galT2 (SP_1852), UniProt Q97NZ7, EC 2.7.7.12
  alpha-D-galactose 1-phosphate + UDP-alpha-D-glucose = alpha-D-glucose 1-phosphate + UDP-alpha-D-galactose [RHEA:13989]
  Location: Cytoplasm
